Possible Homo sapiens genes, matched automatically to the figure's text: MDM2, MMP9, MMP2, WRAP53, XRCC1, TUG1

Caption: illustrates the various components of the p53 regulatory pathway and relevant polymorphisms associated with ISFO. Red arrows indicate negative regulation and the dotted arrow from p53 to XRCC1 denotes the indirect relationship between the two. ✢: as noted above, numerous MMP2 SNPs were found but did not endure Bonferroni correction
Paper: Genetics of ischemic stroke functional outcome. Troy P. Carnwath, et al. J Neurol. 2024 Mar 19;271(5). PMC11055934, F4
Pathway figure: illustrates the various components of the p53 regulatory pathway and relevant polymorphisms associated with ISFO
